Organism: Homo sapiens

Ligands in cell-cell communication lists:
1. CALM1 (Calmodulin-1): listed by CellTalkDB, LIANA consensus, LRdb, OmniPath ligrecextra, iTALK; PMID 32196115, 15494036
2. L-Glutamic acid: listed by MEBOCOST, MetaLinksDB; metabolite receptor; metabolite activation; metabolite binding; score 988; PMID 32839935
3. AGT (Angiotensinogen): listed by NicheNet v1; predicted
4. APLN (Apelin): listed by NicheNet v1; predicted
5. C5 (Complement C5): listed by NicheNet v1; predicted
6. CCL19 (C-C motif chemokine 19): listed by NicheNet v1; predicted
7. CCL20 (C-C motif chemokine 20): listed by NicheNet v1; predicted
8. CCL21 (C-C motif chemokine 21): listed by NicheNet v1; predicted
9. CCL25 (C-C motif chemokine 25): listed by NicheNet v1; predicted
10. CCL27 (C-C motif chemokine 27): listed by NicheNet v1; predicted
11. CCL28 (C-C motif chemokine 28): listed by NicheNet v1; predicted
12. CCL5 (C-C motif chemokine 5): listed by NicheNet v1; predicted
13. CORT (Cortistatin): listed by NicheNet v1; predicted
14. CXCL10 (C-X-C motif chemokine 10): listed by NicheNet v1; predicted
15. CXCL11 (C-X-C motif chemokine 11): listed by NicheNet v1; predicted
16. CXCL12 (Stromal cell-derived factor 1): listed by NicheNet v1; predicted
17. CXCL13 (C-X-C motif chemokine 13): listed by NicheNet v1; predicted
18. CXCL16 (C-X-C motif chemokine 16): listed by NicheNet v1; predicted
19. CXCL2 (C-X-C motif chemokine 2): listed by NicheNet v1; predicted
20. CXCL3 (C-X-C motif chemokine 3): listed by NicheNet v1; predicted
21. CXCL5 (C-X-C motif chemokine 5): listed by NicheNet v1; predicted
22. CXCL6 (C-X-C motif chemokine 6): listed by NicheNet v1; predicted
23. CXCL9 (C-X-C motif chemokine 9): listed by NicheNet v1; predicted
24. Chloride ion: listed by MetaLinksDB; metabolite binding; score 800
25. FCTD: listed by Pavlicev 2017
26. GAL (Galanin peptides): listed by NicheNet v1; predicted
27. GLS (Glutaminase kidney isoform, mitochondrial): listed by Pavlicev 2017
28. GLS+SLC17A6: listed by OmniPath ligrecextra; PMID 24155668, 14612154
29. GLS+SLC17A7: listed by OmniPath ligrecextra; PMID 24155668, 14612154
30. GLS+SLC17A8: listed by OmniPath ligrecextra; PMID 24155668, 14612154
31. GLS+SLC1A1: listed by OmniPath ligrecextra; PMID 24155668, 14612154
32. GLS+SLC1A2: listed by OmniPath ligrecextra; PMID 24155668, 14612154
33. GLS+SLC1A3: listed by OmniPath ligrecextra; PMID 24155668, 14612154
34. GLS+SLC1A6: listed by OmniPath ligrecextra; PMID 24155668, 14612154
35. GLS+SLC1A7: listed by OmniPath ligrecextra; PMID 24155668, 14612154
36. GLS2 (Glutaminase liver isoform, mitochondrial): listed by Pavlicev 2017
37. GLS2+SLC17A6: listed by OmniPath ligrecextra; PMID 24155668, 14612154
38. GLS2+SLC17A7: listed by OmniPath ligrecextra; PMID 24155668, 14612154
39. GLS2+SLC17A8: listed by OmniPath ligrecextra; PMID 24155668, 14612154
40. GLS2+SLC1A1: listed by OmniPath ligrecextra; PMID 24155668, 14612154
41. GLS2+SLC1A2: listed by OmniPath ligrecextra; PMID 24155668, 14612154
42. GLS2+SLC1A3: listed by OmniPath ligrecextra; PMID 24155668, 14612154
43. GLS2+SLC1A6: listed by OmniPath ligrecextra; PMID 24155668, 14612154
44. GLS2+SLC1A7: listed by OmniPath ligrecextra; PMID 24155668, 14612154
45. GLUD1 (Glutamate dehydrogenase 1, mitochondrial): listed by Pavlicev 2017
46. GLUD2 (Glutamate dehydrogenase 2, mitochondrial): listed by Pavlicev 2017
47. Glu (made or released through GLS+SLC17A6+SLC17A7+SLC17A8): listed by NeuronChatDB; Neurotransmitter
48. Glutamate (made or released through SLC17A6+GLS): listed by CellPhoneDB v5; Signaling by Glutamate; ligand-receptor
49. Glutamate (made or released through SLC17A6+GLS2): listed by CellPhoneDB v5; Signaling by Glutamate; ligand-receptor
50. Glutamate (made or released through SLC17A7+GLS): listed by CellPhoneDB v5; Signaling by Glutamate; ligand-receptor
51. Glutamate (made or released through SLC17A7+GLS2): listed by CellPhoneDB v5; Signaling by Glutamate; ligand-receptor
52. Glutamate (made or released through SLC17A8+GLS): listed by CellPhoneDB v5; Signaling by Glutamate; ligand-receptor
53. Glutamate (made or released through SLC17A8+GLS2): listed by CellPhoneDB v5; Signaling by Glutamate; ligand-receptor
54. Glutamate (made or released through SLC1A1+GLS): listed by CellPhoneDB v5; Signaling by Glutamate; ligand-receptor
55. Glutamate (made or released through SLC1A1+GLS2): listed by CellPhoneDB v5; Signaling by Glutamate; ligand-receptor
56. Glutamate (made or released through SLC1A2+GLS): listed by CellPhoneDB v5; Signaling by Glutamate; ligand-receptor
57. Glutamate (made or released through SLC1A2+GLS2): listed by CellPhoneDB v5; Signaling by Glutamate; ligand-receptor
58. Glutamate (made or released through SLC1A3+GLS): listed by CellPhoneDB v5; Signaling by Glutamate; ligand-receptor
59. Glutamate (made or released through SLC1A3+GLS2): listed by CellPhoneDB v5; Signaling by Glutamate; ligand-receptor
60. Glutamate (made or released through SLC1A6+GLS): listed by CellPhoneDB v5; Signaling by Glutamate; ligand-receptor
61. Glutamate (made or released through SLC1A6+GLS2): listed by CellPhoneDB v5; Signaling by Glutamate; ligand-receptor
62. Glutamate (made or released through SLC1A7+GLS): listed by CellPhoneDB v5; Signaling by Glutamate; ligand-receptor
63. Glutamate (made or released through SLC1A7+GLS2): listed by CellPhoneDB v5; Signaling by Glutamate; ligand-receptor
64. INSL5 (Insulin-like peptide INSL5): listed by NicheNet v1; predicted
65. L-Aspartic acid: listed by MetaLinksDB; metabolite activation; score 800
66. L-trans-alpha-Amino-2-carboxycyclopropaneacetic acid: listed by MetaLinksDB; metabolite binding; score 849; score 928
67. NPY (Pro-neuropeptide Y): listed by NicheNet v1; predicted
68. PDYN (Proenkephalin-B): listed by NicheNet v1; predicted
69. PENK (Proenkephalin-A): listed by NicheNet v1; predicted
70. PF4 (Platelet factor 4): listed by NicheNet v1; predicted
71. PMCH (Pro-MCH): listed by NicheNet v1; predicted
72. PNOC (Prepronociceptin): listed by NicheNet v1; predicted
73. POMC (Pro-opiomelanocortin): listed by NicheNet v1; predicted
74. PPBP (Platelet basic protein): listed by NicheNet v1; predicted
75. PPY (Pancreatic polypeptide prohormone): listed by NicheNet v1; predicted
76. PYY (Peptide YY): listed by NicheNet v1; predicted
77. RLN3 (Relaxin-3): listed by NicheNet v1; predicted
78. SAA1 (Serum amyloid A-1 protein): listed by NicheNet v1; predicted
79. SLC17A6+GLS: listed by CellChatDB v2; Glutamate signalling; non-protein signaling; PMID 24155668, 14612154
80. SLC17A6+GLS2: listed by CellChatDB v2; Glutamate signalling; non-protein signaling; PMID 24155668, 14612154
81. SLC17A7+GLS: listed by CellChatDB v2; Glutamate signalling; non-protein signaling; PMID 24155668, 14612154
82. SLC17A7+GLS2: listed by CellChatDB v2; Glutamate signalling; non-protein signaling; PMID 24155668, 14612154
83. SLC17A8+GLS: listed by CellChatDB v2; Glutamate signalling; non-protein signaling; PMID 24155668, 14612154
84. SLC17A8+GLS2: listed by CellChatDB v2; Glutamate signalling; non-protein signaling; PMID 24155668, 14612154
85. SLC1A1+GLS: listed by CellChatDB v2; Glutamate signalling; non-protein signaling; PMID 24155668, 14612154
86. SLC1A1+GLS2: listed by CellChatDB v2; Glutamate signalling; non-protein signaling; PMID 24155668, 14612154
87. SLC1A2+GLS: listed by CellChatDB v2; Glutamate signalling; non-protein signaling; PMID 24155668, 14612154
88. SLC1A2+GLS2: listed by CellChatDB v2; Glutamate signalling; non-protein signaling; PMID 24155668, 14612154
89. SLC1A3+GLS: listed by CellChatDB v2; Glutamate signalling; non-protein signaling; PMID 24155668, 14612154
90. SLC1A3+GLS2: listed by CellChatDB v2; Glutamate signalling; non-protein signaling; PMID 24155668, 14612154
91. SLC1A6+GLS: listed by CellChatDB v2; Glutamate signalling; non-protein signaling; PMID 24155668, 14612154
92. SLC1A6+GLS2: listed by CellChatDB v2; Glutamate signalling; non-protein signaling; PMID 24155668, 14612154
93. SLC1A7+GLS: listed by CellChatDB v2; Glutamate signalling; non-protein signaling; PMID 24155668, 14612154
94. SLC1A7+GLS2: listed by CellChatDB v2; Glutamate signalling; non-protein signaling; PMID 24155668, 14612154
95. SST (Somatostatin): listed by NicheNet v1; predicted
96. Sulfate: listed by MetaLinksDB; metabolite binding; score 800

Receptor: GRM3
Protein name: Metabotropic glutamate receptor 3